Decrease, Fatty acid β-oxidation
Key event 1824, AOP-Wiki

Level of organisation: Cellular
Upstream events: Activation of PPARγ
Downstream events: Increase, lipid accumulation

Part of:
- Binding and activation of AhR/PPARγ lead to lipid metabolism disorders (AOP 646, as key event)